Candidate Homo sapiens genes, from OCR of the figure and alias matching: ANGPT1, TM7SF2, ANGPT2, VPS51, PTPRB, TEK, RHOA, TNIP2, AKT1, AKT2, AKT3, NFKB1, FOXO1, NOS3, ENO4

Caption: Schematic of the endothelial Tie‐2 axis signalling pathways. Angiopoietin‐1 (Ang‐1) and Angiopoietin‐2 (Ang‐2) exert the stimulation in an autocrine and/or paracrine manner. Angiopoietin‐1 (Ang‐1) ligation phosphorylates and thereby activates the Tie‐2 receptor, which promotes an anti‐inflammatory signal via inhibition of surface adhesion molecule expression and the transcription factor NF‐κB. In addition, the PI3K/Akt pathway promotes an anti‐apoptotic, pro‐survival signal. The antipermeability effects are induced by maintaining the formation of the cytoskeletal architecture. Upon stimulation, endothelial cells release prestored Ang‐2 from Weibel‐Palade bodies into the circulation. Ang‐2 competitively antagonises positive Ang‐1/Tie‐2 signalling, dramatically activating the endothelial cell and priming it for further inflammatory stimuli. Ang‐1, angiopoietin‐1; Ang‐2, angiopoietin‐2; PI3K/Akt, phosphatidylinositide 3‐kinases/activate the serine/threonine kinase
Paper: Role of Tie‐2 Axis in Sepsis: A Potential Therapeutic Target. Jun Feng, et al. J Cell Mol Med. 2025 Oct;29(20). PMC12541283, F1
Pathway figure: The endothelial Tie‐2 axis signalling pathways
